Overnutrition Induced Cognitive Impairment: Insulin Resistance, Gut-Brain Axis, and Neuroinflammation
Overnutrition Induced Cognitive Impairment: Insulin Resistance, Gut-Brain Axis, and Neuroinflammation. Qin Zhang, et al. Front Neurosci. 2022;16:884579. PMC9298971, F2

Gut-brain axis. Obesity or high nutrition diets lead to alterations of gut microbiome composition. There is an increase in Firmicutes phyla and the metabolites (butyrate) they yield, while Bacteroidetes phyla and their productions (propionate) decrease. The change of the enteric microbiome influences brain function directly or indirectly through vagal, endocrine, and immune pathways. Metabolites directly activate vagal afferents and transfer signaling to the brain in the vagal pathways. In the endocrine pathway, enteroendocrine L cells release gut hormones such as glucagon-like peptide 1 (GLP1), peptide YY (PYY), cholecystokinin (CCK), and so on, which can in turn influence learning, memory and mood. In the immune pathway, immune cells like T helper 1 (Th1), T helper 17 (Th17), regulatory T cell (Treg), neutrophils, and macrophages are stimulated. Additionally, intestinal mucosal permeability and transepithelial electrical resistance (TEER) are altered. CCK, cholecystokinin; GLP1, glucagonlike peptide 1; PYY, peptide YY; TEER, transepithelial electrical resistance; Th1, T helper 1; Th17, T helper 17; Treg, regulatory T cell.
